# MicroRNA-223
Type: non-coding RNA
Organism: Homo sapiens
Identifier: URS0002321F26_9606

Targets:
MicroRNA-223 (non-coding RNA) destabilizes NLRP3 by post transcriptional regulation. PMID 39252576